A compound

Properties:
Formula: C20H30O3
Exact mass: 318.2195
Mol weight: 318.45

This compound is Oranabol.
KEGG compound C14665
Also called: Oxymesterone; 4,17beta-Dihydroxy-17alpha-methylandrost-4-en-3-one; 4-Hydroxy-17alpha-methyltestosterone

Cross-references:
CAS: 145-12-0
PubChem: 17395664
NIKKAJI: J5.832G
